Antioxidant Potential and Capacity of Microorganism-Sourced C30 Carotenoids—A Review
Antioxidant Potential and Capacity of Microorganism-Sourced C30 Carotenoids—A Review. Inonge Noni Siziya, et al. Antioxidants (Basel). 2022 Oct;11(10):1963. PMC9598406, F3

Biosynthetic pathway of 4,4′-diapocarotenoids. CrtM: 4,4′-Diapophytoene synthase. CrtN: 4,4′-Diapophytoene desaturase. CrtP: 4,4′-Diaponeurosporene oxidase. CrtNc: 4,4′-diapolycopene aldehyde oxidase. CrtQ: 4,4′-diaponeurosporenoic acid glycosyltransferase. CrtO: Glycosyl-4,4′-diaponeurosporenoate acyltransferase.
